Relations of Homo sapiens RGPD3 in Comparative Toxicogenomics Database, through Pathway Commons

RGPD3 is affected by Delta(9)-tetrahydrocannabinol [PMID 29691375]; FR900359 [PMID 37730182]; Indeno[1,2,3-cd]pyrene [PMID 32251684]; Resveratrol [PMID 23557933]; aflatoxin M1 [PMID 30928695]; benzo[a]pyrene [PMID 27901495]; caffeine [PMID 35688186]; coumarin [PMID 35688186]; quercetin [PMID 35688186]; valproic acid [PMID 29154799].